# LPD1, lipoamide dehydrogenase 1 (Arabidopsis thaliana)

Lipid-related gene in the LIPID MAPS Proteome Database (LMP010139). Gene ID 820951. UniProt A8MS68.

Synonyms: LIPOAMIDE DEHYDROGENASE; lipoamide dehydrogenase 1; LPD1; ptlpd1
Alternate names: lipoamide dehydrogenase 1
EC Number: 1.8.1.4
Summary: encodes a plastid lipoamide dehydrogenase, subunit of the pyruvate dehydrogenase complex which provides acetyl-CoA for de novo fatty acid biosynthesis. The gene is highly expressed in developing seeds.
Catalytic Activity: Protein N(6)-(dihydrolipoyl)lysine + NAD(+) = protein N(6)-(lipoyl)lysine + NADH.
Cofactor: Name=FAD; Xref=ChEBI:CHEBI:57692; Evidence={ECO:0000250}; Note=Binds 1 FAD per subunit. {ECO:0000250};
Disruption Phenotype: Arsenate hypersensitivity. {ECO:0000269 PubMed:20488895}.
Function: Lipoamide dehydrogenase is a component of the plastidial pyruvate dehydrogenase complex (PDC). {ECO:0000269 PubMed:11056213}.
Similarity: Belongs to the class-I pyridine nucleotide-disulfide oxidoreductase family. {ECO:0000305}.
Subcellular Location: Plastid, chloroplast stroma {ECO:0000269 PubMed:11056213}.
Subunit: Homodimer (By similarity). Part of the plastidial pyruvate dehydrogenase complex (PDC) containing multiple copies of three enzymatic components: pyruvate dehydrogenase (E1), dihydrolipoamide acetyltransferase (E2) and lipoamide dehydrogenase (E3). {ECO:0000250}.
Tissue Specificity: Expressed mainly in flower buds and immature siliques, and to a lesser extend in flowers. {ECO:0000269 PubMed:11056213}.
KEGG pathways: Carbon metabolism; Citrate cycle (TCA cycle); Glycine, serine and threonine metabolism; Glycolysis / Gluconeogenesis
GO function: dihydrolipoyl dehydrogenase activity (ISS); flavin adenine dinucleotide binding (IEA)
GO process: acetyl-CoA biosynthetic process from pyruvate (TAS); cell redox homeostasis (IEA); response to arsenic-containing substance (IMP)
GO component: chloroplast (IDA); chloroplast envelope (IDA); chloroplast stroma (IDA); nucleolus (IDA)
Domains: Dihydrolipoamide dehydrogenase; FAD-dependent pyridine nucleotide-disulphide oxidoreductase; FAD/NAD-linked reductase, dimerisation domain; Pyridine nucleotide-disulphide oxidoreductase, FAD/NAD(P)-binding domain; Pyridine nucleotide-disulphide oxidoreductase, NAD-binding domain; Pyridine nucleotide-disulphide oxidoreductase, class I, active site; Pyridine nucleotide-disulphide oxidoreductase, dimerisation domain